Text mining of the figure suggests these Homo sapiens genes: ETV5, GSN, SRF, EHMT2, FOSL1, SNAI2, GLIS2, SYK

Caption: Transcription-related gene network. Downregulated genes were analyzed using Ingenuity®Pathway Analysis tools. The network is presented graphically as nodes (genes) and edges (the biological relationships between the nodes). E, expression; PP, protein-protein binding; PD, protein-DNA binding; T, transcription. Ehmt2, euchromatic histone lysine N-methyltransferase 2; Etv5, ets variant 5; Fosl1, fos-like antigen 1; Glis2, GLIS family zinc finger 2; Gsn, gelsolin; Snai2, snail family zinc finger 2; Srf, serum response factor; Syk, spleen tyrosine kinase; Tff1, trefoil factor 1.
Paper: Genetic response to low-intensity ultrasound on mouse ST2 bone marrow stromal cells. Yoshiaki Tabuchi, et al. Mol Med Rep. 2021 Mar;23(3):173. PMC7821223, F5
Pathway figure: Transcription-related gene network
